EC 3.6.1.1: inorganic diphosphatase (BRENDA) (part 4 of 17)
Reaction: diphosphate + H2O = 2 phosphate

Substrates and products (continued):
- GDP + H2O -> ? (20% relative activity compared to diphosphate); Kitasatospora aureofaciens [Curdova 1982]
- GMP + H2O -> ? (18% relative activity compared to diphosphate); Kitasatospora aureofaciens [Curdova 1982]
- GTP + H2O -> ?; Pyrococcus furiosus, Pyrococcus furiosus ATCC 43587 [Yan 2013]
- guanosine 5'-tetraphosphate + H2O -> ?; Trypanosoma cruzi [Galizzi 2013]
- IDP + H2O -> ?; Pyrococcus furiosus [Yan 2013]
- imidodiphosphate + 2 H2O => 2 phosphate + NH3 (hydrolysis even in the absence of divalent cations); Bos taurus [Hiraishi 1997]
- imidodiphosphate + H2O -> phosphate + phosphoramidic acid (active site and substrate binding structure determination and analysis, overview); Bacillus subtilis [Fabrichniy 2007]
- ITP + H2O -> ?; Pyrococcus furiosus [Yan 2013]
- ITP + H2O -> ? + phosphate (10% of the activity with diphosphate); Sulfolobus acidocaldarius [Hansen 1999]
- phosphoenolpyruvate + H2O -> pyruvate + phosphate (1-2% of the activity with diphosphate); Sulfolobus acidocaldarius [Hansen 1999]
- phosphoenolpyruvate + H2O -> pyruvate + phosphate (12% relative activity compared to diphosphate); Kitasatospora aureofaciens, Kitasatospora aureofaciens RIA 57, Kitasatospora aureofaciens RIA57 [Curdova 1982]
- polyphosphate + H2O -> ? (less than 1% activity compared to diphosphate); Thermococcus onnurineus [Lee 2009b]
- polyphosphate 75 + H2O -> ?; Trypanosoma cruzi [Galizzi 2013]
- tetrapolyphosphate + H2O -> ?; Escherichia coli [Josse 1971]
- tetrapolyphosphate + H2O -> ? (25.2% activity compared to the activity with diphosphate); Pyrococcus horikoshii, Pyrococcus horikoshii DSM 12428 [Lu 2014]
- tetrapolyphosphate + H2O -> ? (very weak substrate compared to diphosphate); Sorghum bicolor [Krishnan 1988]
- thiamine diphosphate + H2O -> ? (low activity); Arabidopsis thaliana, Arabidopsis thaliana Col-0 [May 2011]
- triphosphate + H2O -> 3 phosphate; Sulfolobus acidocaldarius [Meyer 1992]
- triphosphate + H2O -> ?; Pyrococcus furiosus, Trypanosoma cruzi [Yan 2013, Galizzi 2013]
- triphosphate + H2O -> ? (the enzyme is less efficient for the hydrolysis of triphosphate than for diphosphate but is the main enzyme responsible for triphosphate hydrolysis in vivo); Escherichia coli, Escherichia coli MG1655 [Kohn 2012]
- triphosphate + H2O -> ? + phosphate (3-6% of the activity with diphosphate); Sulfolobus acidocaldarius [Hansen 1999]
- tripolyphosphate + H2O -> ?; Escherichia coli [Josse 1971]
- tripolyphosphate + H2O -> ? (40.3% activity compared to the activity with diphosphate); Pyrococcus horikoshii, Pyrococcus horikoshii DSM 12428 [Lu 2014]
- tripolyphosphate + H2O -> ? (hydrolysis only with Zn2+ or Mn2+ as cofactors); Saccharomyces cerevisiae [Cooperman 1982]
- tripolyphosphate + H2O -> ? (hydrolyzed at 44.3% of the rate compared to diphosphate); Sulfolobus acidocaldarius, Sulfolobus acidocaldarius 7 [Amano 1993]
- tripolyphosphate + H2O -> ? (reaction only in the presence of Mn2+ or Zn2+); Saccharomyces cerevisiae [Zyryanov 2002]
- tripolyphosphate + H2O -> ? (very weak substrate compared to diphosphate); Sorghum bicolor [Krishnan 1988]
- TTP + H2O -> ? + phosphate (10% of the activity with diphosphate); Sulfolobus acidocaldarius [Hansen 1999]
- UDP + H2O -> ?; Pyrococcus furiosus [Yan 2013]
- UDP-glucose + H2O -> ?; Pyrococcus furiosus [Yan 2013]
- UTP + H2O -> ? (32% relative activity compared to diphosphate); Kitasatospora aureofaciens, Kitasatospora aureofaciens RIA 57, Kitasatospora aureofaciens RIA57 [Curdova 1982]
- UTP + H2O -> ? (weakest substrate); Pyrococcus furiosus [Yan 2013]

Metals and ions:
- PPase has an absolute dependence on divalent metal cations because no measurable activity is observed in their absence; Thermococcus onnurineus [Lee 2009a]
- divalent cation required. Activity in decreasing order: Mg2+, Zn2+, Co2+, Mn2+, Ni2+, Ca2+; Sulfolobus acidocaldarius [Hansen 1999]
- divalent cations are not essential for the acid PPase activity; Sulfolobus acidocaldarius [Amano 1993]
- little or no activity is observed in the presence of Cu2+, Zn2+, Ca2+, or Mn2+; Thermococcus onnurineus [Lee 2009a]
- no activation by Ni2+; Pyrococcus horikoshii [Jeon 2005]
- no activity in the absence of divalent cations; Schizophyllum commune [Lathi 1983]
- no divalent cation required; Sulfolobus acidocaldarius [Meyer 1992]
- no divalent cations required for activity; Entamoeba histolytica, Homo sapiens [McLaughlin 1978, Reichert 1974]
- no effect by Ca2+, Cd2+, and Ni2+; Helicobacter pylori [Lee 2007]
- no effect by Ca2+, Cu2+, and Fe2+; Hypophthalmichthys nobilis [Gao 2008]
- no effect on activity by Mn2+ and Zn2+; Rhipicephalus microplus [Cruz 2018]
- not activated by Zn2+; Pyrococcus furiosus [Yan 2013]
- not affected by 50 mM Mn2+, Ni2+, Ca2+, Zn2+, and Cu2+; Thermococcus onnurineus [Lee 2009b]
- other metal ions can partially replace Ca+, activation decreases in the order Ca2+> Cu2+> Mn2+> Fe2+> Mg2+> Zn2+> Co2+; Leishmania major [Gomez-Garcia 2004]
- soluble Family II PPase enzymes require both magnesium and a transition metal ion (manganese or cobalt) for maximal activity and are the most active among all PPase types. Catalysis by s requires four metal ions per substrate molecule, three of which form a unique trimetal center that coordinates the nucleophilic water and converts it to a reactive hydroxide ion. One or two additional sites that bind Mn2+ and Mg2+ with millimolar affinities have been detected in canonical Family II PPases of Streptococcus gordonii. An additional Mg2+ ion is brought to the enzyme as part of a Mg-phosphate complex, the true substrate. In the cell, Mg2+ ions appear to occupy all sites except that containing a transition metal ion; Streptococcus gordonii [Baykov 2017]
- soluble Family II PPase enzymes require both magnesium and a transition metal ion (manganese or cobalt) for maximal activity and are the most active among all PPase types. Catalysis by the enzyme requires four metal ions per substrate molecule, three of which form a unique trimetal center that coordinates the nucleophilic water and converts it to a reactive hydroxide ion; Staphylococcus aureus, Clostridium perfringens, Desulfitobacterium hafniense, Streptococcus agalactiae [Baykov 2017]
- soluble Family II PPase enzymes require both magnesium and a transition metal ion (manganese or cobalt) for maximal activity and are the most active among all PPase types. Catalysis by the enzyme requires four metal ions per substrate molecule, three of which form a unique trimetal center that coordinates the nucleophilic water and converts it to a reactive hydroxide ion. One or two additional sites that bind Mn2+ and Mg2+ with millimolar affinities have been detected in canonical Family II PPases of Bacillus subtilis. An additional Mg2+ ion is brought to the enzyme as part of a Mg-phosphate complex, the true substrate. In the cell, Mg2+ ions appear to occupy all sites except that containing a transition metal ion; Bacillus subtilis [Baykov 2017]
- the enzyme activity depends on Mg2+. Other divalent cations such as Co2+, Zn2+ and Mn2+ stimulate diphosphate hydrolysis but with lower efficiency. The relative PfPPase diphosphate activity confers by divalent metal ions fell in the descending order Mg2+, Co2+ and Zn2+, Mn2+. But Zn2+ is the preferred cofactor for hydrolysis of polyP3 and ATP; Plasmodium falciparum [Jamwal 2017]
- the enzyme contains a unique trinuclear metal center, detailed structure analysis, overview. Mn2+ and Fe3+ do not exchange for Mg2+ even in the presence of a large excess of Mg2+; Bacillus subtilis [Fabrichniy 2007]
- the enzyme is absolutely dependent on divalent cations; Blastochloris viridis [Gomez-Garcia 2007]
- the enzyme is absolutely dependent on divalent cations, poor activity with Mn2+, Cu2+, Fe2+, Zn2+, and Co2+; Anabaena sp., Pseudanabaena sp. [Gomez-Garcia 2007]
- the enzyme is absolutely dependent on divalent cations, poor activity with Mn2+, Cu2+, Fe2+, and Co2+; Synechocystis sp. [Gomez-Garcia 2007]
- the enzyme retains measurable activity up to 0.7-0.8 M NaCl, KCl, or NH4Cl; Vibrio cholerae serotype O1 [Rodina 2009]
- the metal binding residues are Asp171, Asn172, and Glu47; Bacteroides thetaiotaomicron [Huang 2011]
- Ca2+ (2% of the activity with Mg2+); Sulfolobus acidocaldarius [Hansen 1999]
- Ca2+ (Ca2+, a strong antagonist of Mg2+ and inhibitor of all other PPases, can replace Mg2+ as activator of Mn2+-bound canonical Family II PPases, conferring about 10% of their maximal activity); Streptococcus gordonii, Bacillus subtilis [Baykov 2017]
- Ca2+ (activates at up to 1 mM, inhibits at higher concentrations, complete inhibition at 2 mM, overview); Gossypium hirsutum [Beknazarov 2007]
- Ca2+ (alkaline enzyme activated); Rattus norvegicus [Ohata 1971]
- Ca2+ (hydrolysis of nucleoside triphosphates stimulated); Entamoeba histolytica [McLaughlin 1978]
- Ca2+ (most potent activator); Rhodopseudomonas palustris [Schwarm 1986]
- Ca2+ (required); Leishmania major [Gomez-Garcia 2004]
- Ca2+ can displace Mg2+; Gossypium hirsutum [Beknazarov 2006]
- Cd2+ (4 Cd2+ sites per subunit, enzyme activity lower compared to Mg2+); Saccharomyces cerevisiae [Welsh 1984]
- CdCl2 (20 mM, 155% stimulation); Sulfolobus acidocaldarius [Amano 1993]
- Co2+; Geobacillus stearothermophilus, Escherichia coli, Desulfovibrio desulfuricans [Hachimori 1975, Josse 1971, Ware 1971]
- Co2+ (24% relative activity compared to Mg2+); Enterococcus faecalis [Lahti 1981]
- Co2+ (25% relative activity compared to Mg2+); Acidithiobacillus thiooxidans [Tominaga 1977]
- Co2+ (6.7% relative activity compared to Mg2+, no activity in the absence of divalent cations); Schizophyllum commune [Lathi 1983]
- Co2+ (60.1% of the activity with Mg2+); Hypophthalmichthys nobilis [Gao 2008]
- Co2+ (88% of the activity with Mg2+); Sulfolobus acidocaldarius [Hansen 1999]
- Co2+ (CBS-PPase requires transition metal ions, Co2+ or Mn2+, for activity); Moorella thermoacetica [Jaemsen 2007]
- Co2+ (Mg2+ is 72% less effective when compared with Ni2+, maximum activity occurs at 0.5 mM Co2+); Thermococcus onnurineus [Lee 2009a]
- Co2+ (about 15% activity in the presence of 50 mM Co2+ compared to 50 mM Mg2+); Thermococcus onnurineus [Lee 2009b]
- Co2+ (about 20% relative activity to Mg2+ when above 3 mM); Kitasatospora aureofaciens [Curdova 1982]
- Co2+ (absolute requirement for divalent cations, 2.5 mM Mn2+ activates 37% compared to 2.5 mM Mg2+); Thermoplasma acidophilum [Richter 1992a]
- Co2+ (activates 25%); Blastochloris viridis [Gomez-Garcia 2007]
- Co2+ (activates at up to 1 mM, inhibits at higher concentrations, overview); Gossypium hirsutum [Beknazarov 2007]
- Co2+ (activates to 50% of the activity with Mg2+ at 2 mM); Arabidopsis thaliana [May 2011]
- Co2+ (activating); Rhodopseudomonas palustris, Bacillus subtilis [Schwarm 1986, Kuhn 1998]
- Co2+ (activation of enzyme with acid pH); Enterococcus faecium [Starr 1972]
- Co2+ (alkaline enzyme activated); Rattus norvegicus [Ohata 1971]
- Co2+ (can partially replace Mg2+, 15%); Methanothermobacter thermautotrophicus [van Alebeek 1994]
- Co2+ (can substitute for Mg2+ at concentrations up to 0.5 mM, inhibitory above); Pyrococcus horikoshii [Jeon 2005]
- Co2+ (increases hydrolysis of imidophosphate); Bos taurus [Hiraishi 1997]
- Co2+ (lower activation than Mg2+); Streptococcus salivarius [Khandelwal 1981]
- Co2+ (minor activation); Aquifex aeolicus [Hoe 2001]
- Co2+ (preferred cofactor for hydrolysis of triphosphate); Trypanosoma cruzi [Galizzi 2013]
- Co2+ (protects against fluoride inhibition); Methanocaldococcus jannaschii [Kuhn 2000]
- Co2+ (required); Ethanoligenens harbinense, Desulfitobacterium hafniense, Streptococcus gordonii, Bacillus subtilis, Staphylococcus aureus, Streptococcus agalactiae [Anashkin 2016, Baykov 2017]
- Co2+ (required, cobalt-dependent enzyme); Clostridium perfringens, Desulfitobacterium hafniense [Baykov 2017]
- Co2+ (stabilization); Cereibacter sphaeroides, Rhodobacter capsulatus [Klemme 1971]
- Co2+ (stimulates); Plasmodium falciparum [Jamwal 2017]
- Co2+ (supports the hydrolysis of ATP and tripolyphosphate, very weak activation of diphosphate hydrolysis); Saccharomyces cerevisiae [Zyryanov 2002]
- Cu2+ (activates); Blastochloris viridis [Gomez-Garcia 2007]
- Cu2+ (can partially, upt to 30%, substitute for Mg2+); Chlamydomonas reinhardtii [Gomez-Garcia 2006]
- Fe2+; Streptococcus agalactiae [Rantanen 2007]
- Fe2+ (activates 34%); Blastochloris viridis [Gomez-Garcia 2007]
- Fe2+ (activates to 88% of the activity with Mg2+ at 2 mM); Arabidopsis thaliana [May 2011]
- Fe2+ (can partially, upt to 30%, substitute for Mg2+); Chlamydomonas reinhardtii [Gomez-Garcia 2006]
- Fe3+ (activates to a lesser extent than Mg2+); Pyrococcus furiosus [Yan 2013]
- Fe3+ (bound in in sites M1 and M2, the Fe3+:Mn2+ ratio is about 6:1 in site M1 and about 2:1 in site M2); Bacillus subtilis [Fabrichniy 2007]
- K+ (activity increases more than 6fold in the presence of KCl and NH4Cl in comparison with the activity measured in the absence of any monovalent cation); Thermotoga maritima [Perez-Castineira 2001]
- K+ (determination of K+-binding sites); Mycobacterium tuberculosis [Benini 2011]
- K+ (required, highly activating); Vigna radiata [Van 2005]
- K+ (the enzyme absolutely requires Na+ for activity, whereas both Na+ and K+ are needed for maximal activity); Thermotoga maritima [Belogurov 2005]
- lanthanum (results in a slow substrate binding to diphosphate); Escherichia coli [Sitnik 2007]
- Li+ (Li+ can substitute for Na+ as activator. In the presence of K+, Li+ iss a less potent activator than Na+); Thermotoga maritima [Belogurov 2005]
- Mg2+; Rhodopseudomonas palustris, Saccharomyces cerevisiae, Geobacillus stearothermophilus, Sus scrofa, Homo sapiens, Mus sp., Desulfovibrio desulfuricans, Methanocaldococcus jannaschii, Rattus norvegicus [Schwarm 1986, Welsh 1984, Hachimori 1975, Felix 1975, Reichert 1974, Butler 1971, Ware 1971, Kuhn 2000, Dubnova 1992, Panda 2007b]
- Mg2+ (7-8fold activation); Gossypium hirsutum [Beknazarov 2007]
- Mg2+ (Mg2+ is 9% less effective when compared with Ni2+, maximum activity occurs at 2 mM Mg2+); Thermococcus onnurineus [Lee 2009a]
- Mg2+ (absolute requirement for divalent cations for catalytic action, Mg2 + (2.5 mM) conferring the highest activity. KM for Mg2+ is approximately 1.7 mM); Thermoplasma acidophilum [Richter 1992a]
- Mg2+ (activates, Mg2+ is the highly preferred cofactor for family I sPPases); Synechocystis sp., Anabaena sp., Pseudanabaena sp. [Gomez-Garcia 2007]
- Mg2+ (activates, Mg2+ is the preferred cofactor for family I sPPases); Blastochloris viridis [Gomez-Garcia 2007]
- Mg2+ (activation); Rubrivivax gelatinosus, Rhodopseudomonas palustris, Rhodospirillum rubrum [Klemme 1971]
- Mg2+ (activation of enzyme with alkaline pH); Enterococcus faecium, Rattus norvegicus [Starr 1972, Ohata 1971]
- Mg2+ (activity enhanced of the mitochondrial enzyme); Oryctolagus cuniculus [Morita 1985]
- Mg2+ (alkaline enzyme activated); Rattus norvegicus [Ohata 1971]
- Mg2+ (best activating ion); Pyrococcus furiosus [Yan 2013]
- Mg2+ (binding depends highly on the pH, binds to the active site, binding structure, overview); Escherichia coli [Samygina 2007]
- Mg2+ (binding structure, overview); Streptococcus agalactiae [Rantanen 2007]
- Mg2+ (dependent on); Escherichia coli, Desulfitobacterium hafniense [Kohn 2012, Anashkin 2016]
- Mg2+ (dependent on, 10 mM); Arabidopsis thaliana [May 2011]
- Mg2+ (dependent on, Mg2+ concentration-dependence of kinetic cooperativity in wild-type ehPPase and mutant S213N-ehPPase, overview); Ethanoligenens harbinense [Anashkin 2016]
- Mg2+ (dependent on, activates, bound to the substrate as magnesium diphosphate); Escherichia coli [Sitnik 2007]
- Mg2+ (dependent on, bound to the enzyme); Escherichia coli [Rodina 2007a]
- Mg2+ (dependent on, can be partially substituted by Mn2+, both isozymes show similar catalytic constants and affinities for the Mg-pyrophosphate complex, while differed in their affinity for free Mg2+,); Arabidopsis thaliana [Navarro-De la Sancha 2007]
- Mg2+ (dependent on, cannot be substituted by Mn2+ or Ca2+); Papaver rhoeas [de Graaf 2006]
- Mg2+ (dependent on, other divalent cations substituted poorly for Mg2+); Helicobacter pylori [Lee 2007]
- Mg2+ (dependent on, the active site contains four Mg2+ ions); Escherichia coli [Yang 2009]
- Mg2+ (four Mg2+ ions per active site required for catalysis); Escherichia coli [Baykov 1995, Käpylä 1995]
- Mg2+ (free Mg2+ ions are not required); Bacillus subtilis [Kuhn 1998]
- Mg2+ (increases hydrolysis of imidophosphate); Bos taurus [Hiraishi 1997]
- Mg2+ (magnesium ions confer the highest activity); Arabidopsis thaliana [Grzechowiak 2013]
- Mg2+ (maximal activity in the presence of 0.2 mM Mg2+); Thermococcus onnurineus [Lee 2009b]
- Mg2+ (maximum activation at 4 mM); Rattus norvegicus [Yoshida 1982]
- Mg2+ (maximum activation compared to other divalent ion activators); Saccharomyces cerevisiae, Enterococcus faecalis [Cooperman 1982, Lahti 1981]
- Mg2+ (maximum activity); Schizophyllum commune, Acidithiobacillus thiooxidans, Helicobacter pylori [Lathi 1983, Tominaga 1977, Oliva 2000]
- Mg2+ (maximum activity at 3 mM); Kitasatospora aureofaciens [Curdova 1982]
- Mg2+ (maximum activity in the presence of Mg2+, influence of other metal cations is negligible); Pyrococcus horikoshii [Lu 2014]
- Mg2+ (metal-binding protein); Eutrema halophilum [He 2017]
- Mg2+ (most effetive divalent cation, can partially be replaced by other divalent cations); Hypophthalmichthys nobilis [Gao 2008]
- Mg2+ (much less effective than Ca2+, 20% of the activity with Ca2+); Leishmania major [Gomez-Garcia 2004]
- Mg2+ (no other divalent cations can substitute for Mg2+); Sorghum bicolor, Aranda Christine, Sus scrofa, Rattus norvegicus, Oryctolagus cuniculus, Spinacia oleracea, Dunaliella salina, Saccharum officinarum, Capsicum annuum [Krishnan 1988, Ho 1985, Hachimori 1983, Yoshida 1982, Morita 1978, Jiang 1997, Mortain-Bertrand 1996, Pwee 1995, Mortain-Bertrand 1992]
- Mg2+ (one Mg2+ per active site); Sulfolobus acidocaldarius [Leppänen 1999]
- Mg2+ (or other divalent cation required for hydrolysis of diphosphate); Bos taurus [Hiraishi 1997]
- Mg2+ (preferred by family I PPase, 20 mM); Vibrio cholerae serotype O1 [Salminen 2006]
- Mg2+ (preferred cofactor for the hydrolysis of diphosphate, highest stimulation of activity at about 0.5 mM); Trypanosoma cruzi [Galizzi 2013]
- Mg2+ (preferred divalent cation, Km value 0.9 mM); Sulfolobus acidocaldarius [Hansen 1999]

References:
[Krishnan 1988] Krishnan, V.A.; Gnanam, A. Properties and regulation of Mg2+-dependent chloroplast inorganic pyrophosphatase from Sorghum vulgare leaves (1988), Arch. Biochem. Biophys., 260, 277-284.
[Schwarm 1986] Schwarm, H.M.; Vigenschow, H.; Knobloch, K. Purification and properties of a soluble inorganic pyrophosphatase from Rhodopseudomonas palustris (1986), Biol. Chem. Hoppe-Seyler, 367, 119-126.
[Ho 1985] Ho, K.K.; Khos, K.L. Alkaline inorganic pyrophosphatase from orchid leaves (1985), Phytochemistry, 24, 2529-2532.
[Morita 1985] Morita, J.; Yasui, T. Subcellular localization of inorganic pyrophosphatases in rabbit skeletal muscle and some properties of a microsomal acid pyrophosphatase (1985), Agric. Biol. Chem., 49, 1397-1403.
[Welsh 1984] Welsh, K.M.; Cooperman, B.S. Yeast inorganic pyrophosphatase. A model for active-site structure based on 113Cd2+ and 31P NMR studies (1984), Biochemistry, 23, 4947-4955.
[Lathi 1983] Lathi, R.; Raudaskoski, M. Soluble inorganic pyrophosphatase from Schizophyllum commune (1983), Folia Microbiol. (Praha), 28, 371-378.
[Hachimori 1983] Hachimori, A.; Fujii, T.; Ohki, K.; IIisuka, E. Purification and properties of inorganic pyrophosphatase from porcine brain (1983), J. Biochem., 93, 257-264.
[Cooperman 1982] Cooperman, B.S. The mechanism of action of yeast inorganic pyrophosphatase (1982), Methods Enzymol., 87, 526-548.
[Curdova 1982] Curdova, E.; Jechova, V.; Hostalek, Z. Properties of apyrase and inorganic pyrophosphatase in Streptomyces aureofaciens (1982), Folia Microbiol. (Praha), 27, 159-166.
[Yoshida 1982] Yoshida, C.; Shah, H.; Weinhouse, S. Purification and properties of inorganic pyrophosphatase of rat liver and hepatoma 3924A (1982), Cancer Res., 42, 3526-3531.
[Khandelwal 1981] Khandelwal, R.L.; Hamilton, I.R. Inorganic pyrophosphatase activity in oral Streptococci: purification and properties of the enzyme from Streptococcus salivarius (1981), Can. J. Biochem., 60, 452-462.
[Lahti 1981] Lahti, R.; Niemi, T. Purification and some properties of inorganic pyrophosphatase from Streptococcus faecalis (1981), J. Biochem., 90, 79-85.
[McLaughlin 1978] McLaughlin, J.; Lindmark, D.G.; Mueller, M. Inorganic pyrophosphatase and nucleoside diphosphatase in the parasitic protozoon, Entamoeba histolytica (1978), Biochem. Biophys. Res. Commun., 82, 913-920.
[Morita 1978] Morita, J.; Yasui, T. Purification and some properties of a neutral muscle pyrophosphatase (1978), J. Biochem., 83, 719-726.
[Tominaga 1977] Tominaga, N.; Mori, T. Purification and characterization of inorganic pyrophosphatase from Thiobacillus thiooxidans (1977), J. Biochem., 81, 477-483.
[Hachimori 1975] Hachimori, A.; Takeda, A.; Kaibuchi, M.; Ohkawara, N.; Samejima, T. Purification and characterization of inorganic pyrophosphatase from Bacillus stearothermophilus (1975), J. Biochem., 77, 1177-1183.
[Felix 1975] Felix, R.; Fleisch, H. Properties of inorganic pyrophosphatase of pig scapula cartilage (1975), Biochem. J., 147, 111-118.
[Reichert 1974] Reichert, W.H.; Lauter, C.J.; Trams, E.G. Inorganic pyrophosphatase in cultured cells (1974), Biochim. Biophys. Acta, 370, 556-563.
[Klemme 1971] Klemme, J.H.; Klemme, B.; Gest, H. Catalytic properties and regulatory diversity of inorganic pyrophosphatases from photosynthetic bacteria (1971), J. Bacteriol., 108, 1122-1128.
[Josse 1971] Josse, J.; Wong, S.C.K. Inorganic Pyrophosphatase of Escherichia coli (1971), The Enzymes, 3rd Ed. (Boyer, P. D. , ed. ), 4, 499-527.
[Butler 1971] Butler, L.G. Yeast and other inorganic pyrophosphatases (1971), The Enzymes, 3rd Ed. (Boyer, P. D. , ed. ), 4, 529-541.
[Starr 1972] Starr, P.R.; Oginski, E.L. Inorganic pyrophosphatase of Streptococcus faecium F24 (1972), Can. J. Microbiol., 18, 183-192.
[Ohata 1971] Ohata, M.; Orimo, H.; Fujita, T.; Yoshikawa, M. Properties of rat bone inorganic pyrophosphatase studied by means of 32 P-radioassay (1971), J. Biochem., 70, 1003-1010.
[Ware 1971] Ware, D.A.; Postgate, J.R. Physiological and chemical properties of a reductant-activated inorganic pyrophosphatase from Desulfovibrio desulfuricans (1971), J. Gen. Microbiol., 67, 145-160.
[Kuhn 2000] Kuhn, N.J.; Wadeson, A.; Ward, S.; Young, T.W. Methanococcus jannaschii ORF mj0608 codes for a class C inorganic pyrophosphatase protected by Co2+ or Mn2+ ions against fluoride inhibition (2000), Arch. Biochem. Biophys., 379, 292-298.
[Oliva 2000] Oliva, G.; Romero, I.; Ayala, G.; Barrios-Jacobo, I.; Celis, H. Characterization of the inorganic pyrophosphatase from the pathogenic bacterium Heliobacter pylori (2000), Arch. Microbiol., 174, 104-110.
[Kuhn 1998] Kuhn, N.J.; Ward, S. Purification, properties, and multiple forma of a manganese-activated inorganic pyrophosphatase from Bacillus subtilis (1998), Arch. Biochem. Biophys., 354, 47-56.
[Baykov 1995] Baykov, A.A.; Dudarenkov, V.Y.; Käpylä, J.; Salminen, T.; Hyytiä, T.; Kasho, V.N.; Husgafvel, S.; Cooperman, B.S.; Goldman, A.; Lahti, R. Dissociation of hexameric Escherichia coli inorganic pyrophosphatase into trimers on His-136 -> Gln or His-140 -> substitution and its effect on enzyme catalytic activities (1995), J. Biol. Chem., 270, 30804-30812.
[Jiang 1997] Jiang, S.S.; Fan, L.L.; Yang, S.J.; Kuo, S.Y.; Pan, R.L. Purification and characterization of thylakoid membrane-bound inorganic pyrophosphatase from Spinacia oleracea L. (1997), Arch. Biochem. Biophys., 346, 105-112.
[Hiraishi 1997] Hiraishi, H.; Ohmagari, T.; Otsuka, Y.; Yokoi, F.; Kumon, A. Purification and characterization of hepatic inorganic pyrophosphatase hydrolysing imidodiphosphate (1997), Arch. Biochem. Biophys., 341, 153-159.
[Mortain-Bertrand 1996] Mortain-Bertrand, A.; Amrani, A.; Davail, S.; Rey, P.; Suire, C.; Lamant, A. Purification and characterization of the plastidial inorganic pyrophosphatase from Dunaliella salina (1996), Plant Physiol. Biochem., 34, 343-352.
[Käpylä 1995] Käpylä, J; Hyytiä, T.; Lahti, R.; Goldman, A.; Baykov, A.A.; Cooperman, B.S. Effect of D97E substitution on the kinetic and thermodynamic properties of Escherichia coli inorganic pyrophosphatase (1995), Biochemistry, 34, 792-800.
[Pwee 1995] Pwee, K.H.; Ho, K.K. Identification and characterization of two isoforms of soluble alkaline inorganic pyrophosphatase from sugar cane leaves (1995), Plant Physiol. Biochem., 33, 39-46.
[van Alebeek 1994] van Alebeek, G.J.W.; Keltjens, J.T.; van der Drift, C. Purification and characterization of inorganic pyrophosphatase from Methanobacterium thermoautotrophicum (strain H) (1994), Biochim. Biophys. Acta, 1206, 231-239.
[Mortain-Bertrand 1992] Mortain-Bertrand, A.; Uteau, F.; Enault, N.; d¦Harlingue, A.; Schaeffer, J.; Lamant, A. Characterization of alkaline inorganic pyrophosphatase from Capsicum annuum chromoplasts (1992), Plant Physiol. Biochem., 30, 779-788.
[Dubnova 1992] Dubnova, E.B.; Baykov, A.A. Catalytic properties of the inorganic pyrophosphatase in rat liver mitochondria (1992), Arch. Biochem. Biophys., 292, 16-19.
[Zyryanov 2002] Zyryanov, A.B.; Shestakov, A.S.; Lahti, R.; Baykov, A.A. Mechanism by which metal cofactors control substrate specificity in pyrophosphatase (2002), Biochem. J., 367, 901-906.
[Gomez-Garcia 2004] Gomez-Garcia, M.R.; Ruiz-Perez, L.M.; Gonzalez-Pacanowska, D.; Serrano, A. A novel calcium-dependent soluble inorganic pyrophosphatase from the trypanosomatid Leishmania major (2004), FEBS Lett., 560, 158-166.
[Hoe 2001] Hoe, H.S.; Kim, H.K.; Kwon, S.T. Expression in Escherichia coli of the thermostable inorganic pyrophosphatase from the Aquifex aeolicus and purification and characterization of the recombinant enzyme (2001), Protein Expr. Purif., 23, 242-248.
[Jeon 2005] Jeon, S.J.; Ishikawa, K. Characterization of the family I inorganic pyrophosphatase from Pyrococcus horikoshii OT3 (2005), Archaea, 1, 385-389.
[Gomez-Garcia 2006] Gomez-Garcia, M.R.; Losada, M.; Serrano, A. A novel subfamily of monomeric inorganic pyrophosphatases in photosynthetic eukaryotes (2006), Biochem. J., 395, 211-221.
[Salminen 2006] Salminen, A.; Ilias, M.; Belogurov, G.A.; Baykov, A.A.; Lahti, R.; Young, T. Two soluble pyrophosphatases in Vibrio cholerae: transient redundancy or enduring cooperation? (2006), Biochemistry (Moscow), 71, 978-982.
[Van 2005] Van, R.C.; Pan, Y.J.; Hsu, S.H.; Huang, Y.T.; Hsiao, Y.Y.; Pan, R.L. Role of transmembrane segment 5 of the plant vacuolar H+-pyrophosphatase (2005), Biochim. Biophys. Acta, 1709, 84-94.
[Hansen 1999] Hansen, T.; Urbanke, C.; Leppänen, V.M.; Goldman, A.; Brandenburg, K.; Schäfer, G. The extreme thermostable pyrophosphatase from Sulfolobus acidocaldarius: enzymatic and comparative biophysical characterization (1999), Arch. Biochem. Biophys., 363, 135-147.
[Meyer 1992] Meyer, W.; Schäfer, G. Characterization and purification of a membrane-bound archaebacterial pyrophosphatase from Sulfolobus acidocaldarius (1992), Eur. J. Biochem., 207, 741-746.
[Leppänen 1999] Leppänen, V.M.; Nummelin, H.; Hansen, T.; Lahti, R.; Schäfer, G.; Goldman, A. Sulfolobus acidocaldarius inorganic pyrophosphatase: structure, thermostability, and effect of metal ion in an archael pyrophosphatase (1999), Protein Sci., 8, 1218-1231.
[Rantanen 2007] Rantanen, M.K.; Lehtioe, L.; Rajagopal, L.; Rubens, C.E.; Goldman, A. Structure of the Streptococcus agalactiae family II inorganic pyrophosphatase at 2.80 A resolution (2007), Acta Crystallogr. Sect. D, 63, 738-743.
[Beknazarov 2007] Beknazarov, B.O.; Valikhanov, M.N. Properties of cotton inorganic pyrophosphatase (2007), Appl. Biochem. Microbiol., 43, 153-158.
[Lee 2007] Lee, M.J.; Huang, H.; Lin, W.; Yang, R.R.; Liu, C.L.; Huang, C.Y. Activation of Helicobacter pylori inorganic pyrophosphatase and the importance of Cys16 in thermostability, enzyme activation and quaternary structure (2007), Arch. Microbiol., 188, 473-482.
[Jaemsen 2007] Jaemsen, J.; Tuominen, H.; Salminen, A.; Belogurov, G.A.; Magretova, N.N.; Baykov, A.A.; Lahti, R. A CBS domain-containing pyrophosphatase of Moorella thermoacetica is regulated by adenine nucleotides (2007), Biochem. J., 408, 327-333.
[Rodina 2007a] Rodina, E.V.; Vorobyeva, N.N.; Kurilova, S.A.; Sitnik, T.S.; Nazarova, T.I. ATP as effector of inorganic pyrophosphatase of Escherichia coli. The role of residue Lys112 in binding effectors (2007), Biochemistry (Moscow), 72, 100-108.
[Sitnik 2007] Sitnik, T.S.; Avaeva, S.M. Binding of substrate at the effector site of pyrophosphatase increases the rate of its hydrolysis at the active site (2007), Biochemistry (Moscow), 72, 68-76.
[Gomez-Garcia 2007] Gomez-Garcia, M.R.; Losada, M.; Serrano, A. Comparative biochemical and functional studies of family I soluble inorganic pyrophosphatases from photosynthetic bacteria (2007), FEBS J., 274, 3948-3959.
[Panda 2007b] Panda, H.; Pandey, R.S.; Debata, P.R.; Supakar, P.C. Cloning, expression, and functional analysis of rat liver cytosolic inorganic pyrophosphatase gene and characterization of its functional promoter (2007), Gene Expr., 14, 13-22.
[Fabrichniy 2007] Fabrichniy, I.P.; Lehtioe, L.; Tammenkoski, M.; Zyryanov, A.B.; Oksanen, E.; Baykov, A.A.; Lahti, R.; Goldman, A. A trimetal site and substrate distortion in a family II inorganic pyrophosphatase (2007), J. Biol. Chem., 282, 1422-1431.
[Samygina 2007] Samygina, V.R.; Moiseev, V.M.; Rodina, E.V.; Vorobyeva, N.N.; Popov, A.N.; Kurilova, S.A.; Nazarova, T.I.; Avaeva, S.M.; Bartunik, H.D. Reversible inhibition of Escherichia coli inorganic pyrophosphatase by fluoride: trapped catalytic intermediates in cryo-crystallographic studies (2007), J. Mol. Biol., 366, 1305-1317.
[Gao 2008] Gao, R.; Xue, C.; Yuan, L.; Zhang, J.; Li, Z.; Xue, Y.; Feng, H. Purification and characterization of pyrophosphatase from bighead carp (Aristichthys nobilis) (2008), Lebensm. Wiss. Technol., 41, 254-261.
[de Graaf 2006] de Graaf, B.H.; Rudd, J.J.; Wheeler, M.J.; Perry, R.M.; Bell, E.M.; Osman, K.; Franklin, F.C.; Franklin-Tong, V.E. Self-incompatibility in Papaver targets soluble inorganic pyrophosphatases in pollen (2006), Nature, 444, 490-493.
[Navarro-De la Sancha 2007] Navarro-De la Sancha, E.; Coello-Coutino, M.P.; Valencia-Turcotte, L.G.; Hernandez-Dominguez, E.E.; Trejo-Yepes, G.; Rodriguez-Sotres, R. Characterization of two soluble inorganic pyrophosphatases from Arabidopsis thaliana (2007), Plant Sci., 172, 796-807.
[Beknazarov 2006] Beknazarov, B.O.; Valikhanov, M.N. Some characteristics of cotton pyrophosphatase activation by magnesium (2006), Russ. J. Plant Physiol., 53, 48-53.
[Yang 2009] Yang, L.; Liao, R.Z.; Yu, J.G.; Liu, R.Z. DFT study on the mechanism of Escherichia coli inorganic pyrophosphatase (2009), J. Phys. Chem. B, 113, 6505-6510.
[Rodina 2009] Rodina, E.V.; Samygina, V.R.; Vorobyeva, N.N.; Sitnik, T.S.; Kurilova, S.A.; Nazarova, T.I. Structural and kinetic features of family I inorganic pyrophosphatase from Vibrio cholerae (2009), Biochemistry (Moscow), 74, 734-742.
[Lee 2009a] Lee, H.S.; Cho, Y.; Kim, Y.J.; Lho, T.O.; Cha, S.S.; Lee, J.H.; Kang, S.G. A novel inorganic pyrophosphatase in Thermococcus onnurineus NA1 (2009), FEMS Microbiol. Lett., 300, 68-74.
[Lee 2009b] Lee, H.S.; Kim, Y.J.; Lee, J.H.; Kang, S.G. Identification and characterization of inorganic pyrophosphatase and PAP phosphatase from Thermococcus onnurineus NA1 (2009), J. Bacteriol., 191, 3415-3419.
[Benini 2011] Benini, S.; Wilson, K. Structure of the Mycobacterium tuberculosis soluble inorganic pyrophosphatase Rv3628 at pH 7.0 (2011), Acta Crystallogr. Sect. F, 67, 866-870.
[Huang 2011] Huang, H.; Patskovsky, Y.; Toro, R.; Farelli, J.D.; Pandya, C.; Almo, S.C.; Allen, K.N.; Dunaway-Mariano, D. Divergence of structure and function in the haloacid dehalogenase enzyme superfamily: Bacteroides thetaiotaomicron BT2127 is an inorganic pyrophosphatase (2011), Biochemistry, 50, 8937-8949.
[May 2011] May, A.; Berger, S.; Hertel, T.; Koeck, M. The Arabidopsis thaliana phosphate starvation responsive gene AtPPsPase1 encodes a novel type of inorganic pyrophosphatase (2011), Biochim. Biophys. Acta, 1810, 178-185.
[Amano 1993] Amano, T.; Wakagi, T.; Oshima, T. An ecto-enzyme from Sulfolobus acidocaldarius strain 7 which catalyzes hydrolysis of inorganic pyrophosphate, ATP, and ADP: purification and characterization (1993), J. Biochem., 114, 329-333.
[Richter 1992a] Richter, O.M.; Schäfer, G. Purification and enzymic characterization of the cytoplasmic pyrophosphatase from the thermoacidophilic archaebacterium Thermoplasma acidophilum (1992), Eur. J. Biochem., 209, 343-349.
[Lu 2014] Lu, D.; Xie, G.; Gao, R. Cloning, purification, and characterization of inorganic pyrophosphatase from the hyperthermophilic archaea Pyrococcus horikoshii (2014), Protein Expr. Purif., 99, 94-98.
[Grzechowiak 2013] Grzechowiak, M.; Sikorski, M.; Jaskolski, M. Inorganic pyrophosphatase (PPase) from a higher plant (2013), Biotechnologia, 94, 35-37.
[Yan 2013] Yan, X.; Dong, Q.; Zheng, M.; Yang, Z. Characterization of a family I-liked alkaline-resistant inorganic pyrophosphatase from the hyperthermophilic archaeon Pyrococcus furiosus for rapid determination of sugar nucleotidyltransferase at high temperature (2013), J. Mol. Catal. B, 98, 15-20.
[Galizzi 2013] Galizzi, M.; Bustamante, J.M.; Fang, J.; Miranda, K.; Soares Medeiros, L.C.; Tarleton, R.L.; Docampo, R. Evidence for the role of vacuolar soluble pyrophosphatase and inorganic polyphosphate in Trypanosoma cruzi persistence (2013), Mol. Microbiol., 90, 699-715.
[Kohn 2012] Kohn, G.; Delvaux, D.; Lakaye, B.; Servais, A.C.; Scholer, G.; Fillet, M.; Elias, B.; Derochette, J.M.; Crommen, J.; Wins, P.; Bettendorff, L. High inorganic triphosphatase activities in bacteria and mammalian cells: identification of the enzymes involved (2012), PLoS ONE, 7, e43879.
[Belogurov 2005] Belogurov, G.; Malinen, A.; Turkina, M.; Jalonen, U.; Rytkönen, K.; Baykov, A.; Lahti, R. Membrane-bound pyrophosphatase of Thermotoga maritima requires sodium for activity (2005), Biochemistry, 44, 2088-2096 .
[Perez-Castineira 2001] Perez-Castineira, J.; Lopez-Marques, R.; Losada, M.; Serrano, A. A thermostable K+-stimulated vacuolar-type pyrophosphatase from the hyperthermophilic bacterium Thermotoga maritima (2001), FEBS Lett., 496, 6-11 .
[Anashkin 2016] Anashkin, V.A.; Salminen, A.; Vorobjeva, N.N.; Lahti, R.; Baykov, A.A. An asparagine residue mediates intramolecular communication in nucleotide-regulated pyrophosphatase (2016), Biochem. J., 473, 2097-2107 .
[Baykov 2017] Baykov, A.A.; Anashkin, V.A.; Salminen, A.; Lahti, R. Inorganic pyrophosphatases of family II - two decades after their discovery (2017), FEBS Lett., 591, 3225-3234 .
[Cruz 2018] Cruz, C.S.; Costa, E.P.; Machado, J.A.; Silva, J.N.; Romeiro, N.C.; Moraes, J.; Silva, J.R.; Fonseca, R.N.; Vaz, I.S.; Logullo, C.; Campos, E. A soluble inorganic pyrophosphatase from the cattle tick Rhipicephalus microplus capable of hydrolysing polyphosphates (2018), Insect Mol. Biol., 27, 260-267 .
[He 2017] He, R.; Yu, G.; Han, X.; Han, J.; Li, W.; Wang, B.; Huang, S.; Cheng, X. ThPP1 gene, encodes an inorganic pyrophosphatase in Thellungiella halophila, enhanced the tolerance of the transgenic rice to alkali stress (2017), Plant Cell Rep., 36, 1929-1942 .
[Jamwal 2017] Jamwal, A.; Yogavel, M.; Abdin, M.Z.; Jain, S.K.; Sharma, A. Structural and biochemical characterization of apicomplexan inorganic pyrophosphatases (2017), Sci. Rep., 7, 5255 .